Reaction: UDPglucose + Galactose 1-phosphate <-> UDP + alpha-D-Glucose 1-phosphate + Galactose (SABIO-RK)
MetaNetX Reaction: MNXR172035

Arabidopsis thaliana: Nucleotidyltransferases (EC 2.7.7), At5g18200 (Q9FK51). Source: Structure and mechanism of an ADP-glucose phosphorylase from Arabidopsis thaliana (PMID 16519510).
  - UDPglucose + Galactose 1-phosphate => UDP + Galactose + alpha-D-Glucose 1-phosphate